Regulated entity: MMP3
Type: protein
Organism: Homo sapiens
Identifier: P08254
Protein name: Stromelysin-1

Curated causal relations that act on it:
- SRC (Proto-oncogene tyrosine-protein kinase Src) up-regulates the activity of MMP3 (indirect).
  Evidence (PMID 23967200): C-Src-induced STAT3 activation regulates MMP3 levels
- TCF20 (Transcription factor 20) increases the expression of MMP3 by transcriptional regulation.
  Evidence (PMID 7760812; Mus musculus): This result indicates that expression of SPBP is sufficient to transactivate a minimal promoter containing a single copy of the SPRE, as well as the full-length stromelysin promoter.
- ZMYND8 (MYND-type zinc finger-containing chromatin reader ZMYND8) represses the expression of MMP3 by transcriptional regulation.
  Evidence (PMID 27477906; Homo sapiens, prostate cancer cell line): Our quantitative ChIP experiments confirmed that ZMYND8 and JARID1D were co-localized at Slug, CD44, VEGFA, and EGFR genes (Figures 4F–4I). Our ChIP results also showed that ZMYND8 repressed and occupied other JARID1D target genes, such as the matrix metalloproteinase 1 (MMP1) and MMP3, that we previously reported